ObiH, Transaldolase (MITE MITE0000324; uniprot A0A1X9LWZ7, genpept ARJ35753.1)

Aldehydes are converted to the corresponding β-hydroxy-α-amino acids by Transaldolase ObiH
Entry retired

Reaction 1: other. Transaldolase
  O=CCc1ccccc1 => NC(C(=O)O)C(O)Cc1ccccc1 (Aldehydes are converted to the corresponding β-hydroxy-α-amino acids by Transaldolase ObiH) [intermediate]
  reaction SMARTS: [#6:1]1(-[#6:7]-[#6:8](=[#8])):[#6:2]:[#6:3]:[#6:4]:[#6:5]:[#6:6]:1>>[#6:1]1(-[#6:7]-[#6:8](-[#8])-[#6](-[#7])-[#6](=[#8])-[#8]):[#6:6]:[#6:5]:[#6:4]:[#6:3]:[#6:2]:1
  evidence: In vitro assay; doi:10.1038/s41467-019-11383-7

References: doi:10.1038/s41467-019-11383-7